Ortholog: transcription factor Sp1
KEGG ortholog K04684
Symbol: SP1

Pathways:
  Endocrine resistance (map01522)
  Mitophagy - animal (map04137)
  TGF-beta signaling pathway (map04350)
  map04900 (map04900)
  Estrogen signaling pathway (map04915)
  Cortisol synthesis and secretion (map04927)
  Parathyroid hormone synthesis, secretion and action (map04928)
  Cushing syndrome (map04934)
  Huntington disease (map05016)
  Spinocerebellar ataxia (map05017)
  Human cytomegalovirus infection (map05163)
  Pathways in cancer (map05200)
  Transcriptional misregulation in cancer (map05202)
  Breast cancer (map05224)
  Choline metabolism in cancer (map05231)
  Diabetic cardiomyopathy (map05415)

Functional classification:
  KEGG Orthology (KO) > Brite Hierarchies > Protein families: genetic information processing > Transcription factors
  KEGG Orthology (KO) > Brite Hierarchies > Protein families: genetic information processing > Mitochondrial biogenesis
  Transcription factors > Eukaryotic type > Zinc finger > Cys2His2 SP/KLF family and related proteins
  Mitochondrial biogenesis > Mitochondrial quality control factors > Regulator of mitochondrial biogenesis > Ubiquitas transcription factors

Genes in model organisms:
  Homo sapiens (human): SP1
  Mus musculus (house mouse): Sp1
  Rattus norvegicus (rat): Sp1
  Danio rerio (zebrafish): sp1

References:
  Infantino V et al. Identification of a novel Sp1 splice variant as a strong transcriptional activator. Biochem Biophys Res Commun 412:86-91 (2011) doi:10.1016/j.bbrc.2011.07.047
  Ding H et al. Functional interactions between Sp1 or Sp3 and the helicase-like transcription factor mediate basal expression from the human plasminogen activator inhibitor-1 gene. J Biol Chem 274:19573-80 (1999) doi:10.1074/jbc.274.28.19573
